MNXR147687: sphingomyelin phosphodiesterase

Reaction: a ceramide + H(+) + phosphocholine = sphingomyelin 33:1 + H2O
Mass and charge balanced.
EC numbers: 3.1.4.12 (sphingomyelin phosphodiesterase)

The same reaction in each source database:
- MetaCyc SPHINGOMYELIN-PHOSPHODIESTERASE-RXN: a sphingomyelin + H2O => a ceramide + phosphocholine + H+
